Curated chemical-gene interactions, Comparative Toxicogenomics Database
Organism: Chironomus dilutus

Effects on cell and tissue processes:
- [azoxystrobin affects hydrogen peroxide metabolic process] which results in increased abundance of the compound (PMID 32339800)

Compound: Hydrogen Peroxide (MeSH D006861)
